Rnu7 (MGI:MGI:97992)
Organism: Mus musculus
Type: Gene Ontology causal activity model

Annotated activities:
- Rnu7 acts causally upstream of or within RNA processing [PMID 3380087]